Equation: D-glucose 6-phosphate + NADP(+) = 6-phospho-D-glucono-1,5-lactone + NADPH + H(+)
Left side:
- D-glucose 6-phosphate [D-glucopyranose 6-phosphate(2−)]: CHEBI:61548; formula C6H11O9P, charge -2; SMILES O=P([O-])([O-])OC[C@H]1OC(O)[C@H](O)[C@@H](O)[C@@H]1O
- NADP(+) [NADP(3−)]: CHEBI:58349; formula C21H25N7O17P3, charge -3; SMILES NC(=O)c1ccc[n+]([C@@H]2O[C@H](COP(=O)([O-])OP(=O)([O-])OC[C@H]3O[C@@H](n4cnc5c(N)ncnc54)[C@H](OP(=O)([O-])[O-])[C@@H]3O)[C@@H](O)[C@H]2O)c1
Right side:
- 6-phospho-D-glucono-1,5-lactone [6-O-phosphonato-D-glucono-1,5-lactone(2−)]: CHEBI:57955; formula C6H9O9P, charge -2; SMILES O=C1O[C@H](COP(=O)([O-])[O-])[C@@H](O)[C@H](O)[C@H]1O
- NADPH [NADPH(4−)]: CHEBI:57783; formula C21H26N7O17P3, charge -4; SMILES NC(=O)C1=CN([C@@H]2O[C@H](COP(=O)([O-])OP(=O)([O-])OC[C@H]3O[C@@H](n4cnc5c(N)ncnc54)[C@H](OP(=O)([O-])[O-])[C@@H]3O)[C@@H](O)[C@H]2O)C=CC1
- H(+) [hydron]: CHEBI:15378; formula H, charge 1; SMILES [H+]
Reaction SMILES (left to right): O=P([O-])([O-])OC[C@H]1OC(O)[C@H](O)[C@@H](O)[C@@H]1O.NC(=O)C1=CC=C[N+]([C@@H]2O[C@H](COP(=O)([O-])OP(=O)([O-])OC[C@H]3O[C@@H](N4C=NC5=C4N=CN=C5N)[C@H](OP(=O)([O-])[O-])[C@@H]3O)[C@@H](O)[C@H]2O)=C1>>O=C1O[C@H](COP(=O)([O-])[O-])[C@@H](O)[C@H](O)[C@H]1O.NC(=O)C1=CN([C@@H]2O[C@H](COP(=O)([O-])OP(=O)([O-])OC[C@H]3O[C@@H](N4C=NC5=C4N=CN=C5N)[C@H](OP(=O)([O-])[O-])[C@@H]3O)[C@@H](O)[C@H]2O)C=CC1.[H+]
Status: approved, chemically balanced.

Enzymes curated in Swiss-Prot (78 proteins, 65 organisms):
- Arabidopsis thaliana (Mouse-ear cress): G6PD1 (Q43727; experimental; PMID:15634201); G6PD3 (Q8L743; experimental; PMID:15634201); G6PD6 (Q9FJI5; experimental; PMID:15634201); G6PD2 (Q9FY99; experimental; PMID:15634201); G6PD5 (Q9LK23; experimental; PMID:15634201)
- Gluconobacter oxydans (strain 621H) (Gluconobacter suboxydans): zwf (Q5FUK8; experimental; PMID:20676631)
- Hanseniaspora uvarum (Yeast) (Kloeckera apiculata): ZWF1 (A0A1E5S1A9; physiological direction left-to-right; experimental; PMID:38397078)
- Homo sapiens (Human): H6PD (O95479; physiological direction left-to-right; experimental; PMID:18628520, PMID:23132696); G6PD (P11413; physiological direction left-to-right; experimental; PMID:15858258, PMID:24769394, PMID:26479991, PMID:35122041, PMID:38066190, PMID:743300)
- Leuconostoc mesenteroides: zwf (P11411; experimental; PMID:11106478, PMID:11106479, PMID:1304341, PMID:4396688, PMID:9485426)
- Mus musculus (Mouse): G6pd2 (P97324; physiological direction left-to-right; experimental; PMID:9169132); G6pdx (Q00612; physiological direction left-to-right; experimental; PMID:12831846); H6pd (Q8CFX1; physiological direction left-to-right; experimental; PMID:12831846, PMID:4169027)
- Plasmodium falciparum (isolate 3D7): GluPho (Q8IKU0; experimental; PMID:21443518)
- Pseudomonas aeruginosa (strain ATCC 15692 / DSM 22644 / CIP 104116 / JCM 14847 / LMG 12228 / 1C / PRS 101 / PAO1): zwf (O68282; experimental; PMID:9537370)
- Solanum tuberosum (Potato): G6PDH (P37830; experimental; PMID:8180621); (Q43839; experimental; PMID:9341136)
- Aggregatibacter actinomycetemcomitans (Actinobacillus actinomycetemcomitans) (Haemophilus actinomycetemcomitans): zwf (P77809; by sequence model)
- Aspergillus nidulans (strain FGSC A4 / ATCC 38163 / CBS 112.46 / NRRL 194 / M139) (Emericella nidulans): gsdA (P41764; by similarity)
- Aspergillus niger: gsdA (P48826; by similarity)
- Bacillus subtilis (strain 168): zwf (P54547; by sequence model)
- Borreliella burgdorferi (strain ATCC 35210 / DSM 4680 / CIP 102532 / B31) (Borrelia burgdorferi): zwf (O51581; by sequence model)
- Bos indicus (Zebu): G6PD (Q7YS37; physiological direction left-to-right; by similarity)
- Buchnera aphidicola subsp. Acyrthosiphon pisum (strain APS) (Acyrthosiphon pisum symbiotic bacterium): zwf (P57405; by sequence model)
- Buchnera aphidicola subsp. Baizongia pistaciae (strain Bp): zwf (Q89AI7; by sequence model)
- Buchnera aphidicola subsp. Schizaphis graminum (strain Sg): zwf (Q8K9M2; by sequence model)
- Caenorhabditis elegans: gspd-1 (Q27464; physiological direction left-to-right; by similarity)
- Ceratitis capitata (Mediterranean fruit fly) (Tephritis capitata): ZW (P41571; physiological direction left-to-right; by similarity)
- Chlamydia muridarum (strain MoPn / Nigg): zwf (Q9PKK8; by sequence model)
- Chlamydia pneumoniae (Chlamydophila pneumoniae): zwf (Q9Z8U6; by sequence model)
- Chlamydia trachomatis serovar D (strain ATCC VR-885 / DSM 19411 / UW-3/Cx): zwf (O84188; by sequence model)
- Cricetulus griseus (Chinese hamster) (Cricetulus barabensis griseus): G6PD (O55044; physiological direction left-to-right; by similarity)
- Culex pipiens (House mosquito): ZW (Q23711; physiological direction left-to-right; by similarity)
- Dickeya dadantii (strain 3937) (Erwinia chrysanthemi (strain 3937)): zwf (P37986; by sequence model)
- Dictyostelium discoideum (Social amoeba): g6pd-1 (Q557D2; physiological direction left-to-right; by similarity)
- Didelphis virginiana (North American opossum) (Didelphis marsupialis virginiana): G6PD (P15588; physiological direction left-to-right; by similarity)
- Drosophila melanogaster (Fruit fly): G6pd (P12646; physiological direction left-to-right; by similarity)
- Drosophila simulans (Fruit fly): Zw (Q24625; physiological direction left-to-right; by similarity)
- Drosophila yakuba (Fruit fly): Zw (Q27638; physiological direction left-to-right; by similarity)
- Encephalitozoon cuniculi (strain GB-M1) (Microsporidian parasite): ZWF1 (Q8SR89; by similarity)
- Escherichia coli (strain K12): zwf (P0AC53; by sequence model)
- Escherichia coli O157:H7: zwf (Q8XCJ6; by sequence model)
- Escherichia coli O6:H1 (strain CFT073 / ATCC 700928 / UPEC): zwf (P0AC54; by sequence model)
- Haemophilus influenzae (strain ATCC 51907 / DSM 11121 / KW20 / Rd): zwf (P44311; by sequence model)
- Helicobacter pylori (strain ATCC 700392 / 26695) (Campylobacter pylori): zwf (P56110; by sequence model)
- Helicobacter pylori (strain J99 / ATCC 700824) (Campylobacter pylori J99): zwf (Q9ZKB2; by sequence model)
- Hyalophora cecropia (Cecropia moth) (Samia cecropia): ZW (Q25019; physiological direction left-to-right; by similarity)
- Kluyveromyces lactis (strain ATCC 8585 / CBS 2359 / DSM 70799 / NBRC 1267 / NRRL Y-1140 / WM37) (Yeast) (Candida sphaerica): ZWF (P48828; by similarity)
- Medicago sativa (Alfalfa): (Q42919; by similarity)
- Mycobacterium bovis (strain ATCC BAA-935 / AF2122/97): zwf2 (P0A585; by sequence model); zwf1 (P0A587; by sequence model)
- Mycobacterium tuberculosis (strain ATCC 25618 / H37Rv): zwf1 (P9WN71; by sequence model); zwf2 (P9WN73; by sequence model)
- Mycobacterium tuberculosis (strain CDC 1551 / Oshkosh): zwf1 (P9WN70; by sequence model); zwf2 (P9WN72; by sequence model)
- Mycolicibacterium smegmatis (strain ATCC 700084 / mc(2)155) (Mycobacterium smegmatis): zwf (A0QP90; by sequence model)
- Nicotiana tabacum (Common tobacco): (Q43793; by similarity)
- Nostoc punctiforme (strain ATCC 29133 / PCC 73102): zwf (P48848; by sequence model)
- Nostoc sp. (strain PCC 7120 / SAG 25.82 / UTEX 2576): zwf (P48992; by sequence model)
- Oryctolagus cuniculus (Rabbit): H6PD (P56201; physiological direction left-to-right; by similarity)
- Osphranter robustus (Wallaroo) (Macropus robustus): G6PD (Q29492; physiological direction left-to-right; by similarity)
- Rattus norvegicus (Rat): G6pdx (P05370; physiological direction left-to-right; by similarity)
- Rhizobium meliloti (strain 1021) (Ensifer meliloti) (Sinorhizobium meliloti): zwf (Q9Z3S2; by sequence model)
- Saccharomyces cerevisiae (strain ATCC 204508 / S288c) (Baker's yeast): ZWF1 (P11412; by similarity)
- Sarcophaga bullata (Grey flesh fly) (Neobellieria bullata): ZW (Q25537; physiological direction left-to-right; by similarity)
- Schizosaccharomyces pombe (strain 972 / ATCC 24843) (Fission yeast): zwf1 (O00091; by similarity); SPAC3C7.13c (O14137; by similarity); gcd1 (O59812; by similarity)
- Spinacia oleracea (Spinach): G6PD (O24357; by similarity)
- Streptococcus pneumoniae serotype 4 (strain ATCC BAA-334 / TIGR4): zwf (O54537; by sequence model)
- Synechococcus elongatus (strain ATCC 33912 / PCC 7942 / FACHB-805) (Anacystis nidulans R2): zwf (P29686; by sequence model)
- Synechocystis sp. (strain ATCC 27184 / PCC 6803 / Kazusa): zwf (P73411; by sequence model)
- Takifugu rubripes (Japanese pufferfish) (Fugu rubripes): g6pd (P54996; physiological direction left-to-right; by similarity)
- Thermotoga maritima (strain ATCC 43589 / DSM 3109 / JCM 10099 / NBRC 100826 / MSB8): zwf (Q9X0N9; by sequence model)
- Treponema pallidum (strain DSM 117211 / Nichols): zwf (O83491; by sequence model)
- Williopsis jadinii (Torula yeast) (Cyberlindnera jadinii): (P11410; by similarity)
- Zea mays (Maize): (P80619; by similarity)
- Zymomonas mobilis subsp. mobilis (strain ATCC 31821 / ZM4 / CP4): zwf (P21907; by sequence model)

Literature: PMID:4169027, PMID:9169132, PMID:15858258, PMID:8179320, PMID:12215813, PMID:12435510, PMID:22519976, PMID:9485426, PMID:9537370, PMID:16202239, PMID:21443518, PMID:11457850, PMID:11106478, PMID:38397078, PMID:11106479, PMID:4396688, PMID:2270145, PMID:1304341

Enzyme classification: EC 1.1.1.363, glucose-6-phosphate dehydrogenase [NAD(P)(+)]; EC 1.1.1.49, glucose-6-phosphate dehydrogenase (NADP(+))
Gene Ontology function: GO:0004345 glucose-6-phosphate dehydrogenase activity
Cross-references: MetaCyc RXN-14819; EcoCyc GLU6PDEHYDROG-RXN; MetaCyc GLU6PDEHYDROG-RXN; KEGG R00835
Rhea entry RHEA:15841.
